Reaction: Unknown (MNXM1104963) + 3 CO2 (MNXM13) + 4 CoA (MNXM727276) = 3 malonyl-CoA (MNXM1106093) + 4-coumaroyl-CoA (MNXM1363815)
Not balanced or not checked.

The same reaction in each source database:
- SABIO-RK: 3 Malonyl-CoA + 4-Coumaroyl-CoA = Unknown + 4 Coenzyme A + 3 CO2

Names: acridone synthase
EC numbers: 2.3.1.159 (acridone synthase)
Source identifiers: SABIO-RK 15572
MetaNetX MNXR194995
